Pathway figure: ALDH1A1-retinoic acid-HIF-1Alpha-VEGF pathway is activated in breast cancer MCF-7 cells (A)
Paper: Two Opposing Faces of Retinoic Acid: Induction of Stemness or Induction of Differentiation Depending on Cell-Type. Belén Mezquita, et al. Biomolecules. 2019 Oct;9(10):567. PMC6843238, Figure 2
Text mining of the figure suggests these Homo sapiens genes: ALDH1A1, SOX2, MYC, RARB, CXCR4, CXCL12, SRC, ERBB2, TET2, RXRA

Caption: The ALDH1A1-retinoic acid-HIF-1α-VEGF pathway is activated in breast cancer MCF-7 cells (A). VEGF drives breast and lung cancer-initiating stem cells through the VEGFR-2-STAT3 signaling pathway that upregulates MYC and SOX2 gene expression (B). RA, through RARβ, increases the production of CXCL12/SDF-1 in stroma cells and, consequently, activates the Src-ErbB2-Akt signaling pathway in breast cancer cells, promoting survival, cell growth, and invasion (C). When the nontumorigenic, immortalized mammary epithelial cell line, MCF12A and the non-invasive breast cancer cell line T47D were treated with RA, the RA nuclear receptor RARβ associated with a methylcytosine dioxygenase (TET2) that produces DNA demethylation. The consequence is the induction of genes involved in cell differentiation and the activation of miR-200c expression. MiR-200c downregulates stemness targeting the protein kinase PKCζ. RA does not perform these actions in aggressive breast cancers (D).
